2-amino-1-hydroxyicosan-3-one (cpd23958) in ModelSEED biochemistry

formula C20H42NO2, charge 1, mass 327.0; SMILES CCCCCCCCCCCCCCCCCC(=O)[C@@H]([NH3+])CO; InChIKey FVOLNXKBISLPQY-IBGZPJMESA-O

Synonyms: (2S)-1-hydroxy-3-oxoeicosan-2-aminium; (2S)-1-hydroxy-3-oxoicosan-2-aminium; 3-dehydro-D-sphinganine (C20); 3-dehydro-D-sphinganine (C20)(1+); 3-dehydroeicosadihydrosphingosine; 3-dehydroeicosadihydrosphingosine(1+); 3-dehydroeicosasphinganine; 3-dehydroeicosasphinganine(1+)

MetaCyc CPD-13610; ChEBI 65073

Formed in:
- NADP + 1,3-eicosanediol, 2-amino- <=> NADPH + H+ + 2-amino-1-hydroxyicosan-3-one (rxn23070, EC 1.1.1.102)
- L-Serine + H+ + strcoa <=> CoA + CO2 + 2-amino-1-hydroxyicosan-3-one (rxn50224)